PTGDR2: innate immunity interactions
Curated in InnateDB. Organism: Homo sapiens.

- GATA3 physically associates with PTGDR2 promoter (physical association). electrophoretic mobility shift assay, PMID 17910949
- GATA3 physically associates with PTGDR2 promoter (physical association). electrophoretic mobility supershift assay, PMID 17910949
- PTGDR physically associates with PTGDR2 (physical association). coimmunoprecipitation, epithelial cell, embryonic kidney cell line, PMID 22442685
- PTGDR2 physically associates with ARRB2 (physical association). bioluminescence resonance energy transfer, epithelial cell, embryonic kidney cell line, PMID 19010788